Moore2023 - Gloeocapsopsis dulcis model  (BioModels MODEL2303050001): C5-Branched dibasic acid metabolism
Organism: Gloeocapsopsis dulcis
1 reaction.
The model assigns no subsystems; reactions are grouped by the KEGG pathway of their KEGG reaction, so a group may be only a fragment of its pathway.

- NADH + CO2 + 2-Oxobutyrate <=> NAD + D-erythro-3-Methylmalate in the cytosol. (2R,3S)-3-methylmalate:NAD+ oxidoreductase (EC 1.1.1.85), no gene assigned.